Possible Homo sapiens genes, matched automatically to the figure's text: MTOR, TNF, SLC3A2, PTEN, FLCN, SKP2, TH
Possible Mus musculus genes, matched automatically to the figure's text: Mtor, Tnf, Slc3a2, tp, Pten, Flcn, Skp2, tor, Th, te, T2

Caption: The differentially expressed genes of RA CD8+ Tem cells in the mTOR signalling pathway. Red indicates upregulated genes and blue indicates downregulated genes.
Paper: Altered Transcriptional Regulation of Glycolysis in Circulating CD8+ T Cells of Rheumatoid Arthritis Patients. Shilpa Harshan, et al. Genes (Basel). 2022 Jul;13(7):1216. PMC9323564, F13
Pathway figure: Altered Transcriptional Regulation of Glycolysis in Circulating CD8+ T Cells of Rheumatoid Arthritis Patients
